# KLF8 (KLF transcription factor 8)

Organism: Homo sapiens
Source: TRRUST v2
Content: regulatory links found by sentence-based text mining and checked by hand

Activated targets (4):
- CDH1 (cadherin 1): PMID 20728449
- EPSTI1 (epithelial stromal interaction 1): PMID 24096480
- MMP14 (matrix metallopeptidase 14): PMID 23812425
- MMP9 (matrix metallopeptidase 9): PMID 21151179

Repressed targets (3):
- CDH2 (cadherin 2): PMID 20728449
- FN1 (fibronectin 1): PMID 20728449
- VIM (vimentin): PMID 20728449

Targets, direction not stated (1):
- SLC22A3 (solute carrier family 22 member 3): PMID 17671186
